TTK (Homo sapiens): relations recorded in PhosphoSitePlus

TTK controls phosphorylation of ABL1 [PMID 15696159, 16888623, 18794806, 19643477, 19804365, 23186163 and 1 more]; ARHGEF17 [PMID 26953350]; BLM [PMID 15302935, 16864798, 18452278, 18669648, 19276368, 19690332 and 7 more]; BUB1B [PMID 16964243, 18420821, 18669648, 18691976, 19015317, 19276368 and 36 more]; CDCA8 [PMID 18243099, 19530738, 20860994]; CHEK2 [PMID 10744722, 10973490, 11025670, 11085506, 11096068, 11390408 and 198 more]; HSP90AA1 [PMID 24117238, 26804907]; HSPA9 [PMID 17573779]; MAD1L1 [PMID 18922800, 20860994, 21406692, 27251275, 29162720, 32202322]; MAP4 [PMID 19369195, 19690332, 20058876, 20068231, 20071362, 20164059 and 22 more]; NCAPH2 [PMID 16565220, 17525332, 18077418, 18669648, 18691976, 19691289 and 9 more]; RMI2 [PMID 24108125, 27251275]; SLC4A4 [PMID 30377224]; USP16 [PMID 15302935, 18452278, 18669648, 19413330, 19651622, 19664994 and 31 more].
TTK has its phosphorylation controlled by BRAF [PMID 17804818, 18083840, 18545697, 18669648, 18691976, 19276368 and 30 more]; CDK1 [PMID 18083840, 18669648, 18691976, 19351860, 19369195, 19413330 and 23 more]; CDK2 [PMID 17804818, 18083840, 18545697, 18691976, 19276368, 19369195 and 18 more]; CHEK2 [PMID 18923149, 19151762, 24764296, 24798733]; MAPK1 [PMID 17924679, 18083840, 18545697, 18669648, 18680479, 18691976 and 29 more]; MAPK3 [PMID 17924679, 18083840, 18545697, 18669648, 18680479, 18691976 and 29 more]; PLK1 [PMID 7678926, 17728254, 18083840, 18452278, 18545697, 18669648 and 33 more].